Red Carpet for Iron Metabolism
A Red Carpet for Iron Metabolism. Martina U. Muckenthaler, et al. Cell. ;168(3):344-361. PMC5706455, F4

Hepcidin expression is regulated by iron signals (middle), erythropoiesis (left), and inflammation (right).High iron stores augment BMP6 (bone morphogenetic protein 6), which together with its co-receptor hemojuvelin (HJV) activates type 1 (Alk2/3) and type 2 (BMPR2, ACVR2A) BMP serine threonine kinase receptors, leading to phosphorylation of receptor-activated SMAD (R-SMAD) proteins and formation of active transcriptional complexes with SMAD4. The HJV-BMP interaction may be facilitated by neogenin. High concentrations of Tf-Fe2 displace HFE from TFR1, which then forms a complex with TFR2 and HJV to promote BMP/SMAD signaling to Hepcidin. HFE additionally interacts with ALK3 and prevents its ubiquitination (Ub) and degradation. BMP/SMAD signaling to Hepcidin is suppressed by matriptase 2 (TMPRSS6), a serine protease that cleaves and generates a soluble form of HJV (sHJV). The pathway is also feedback inhibited by SMAD7 and dampened by the miR-122 microRNA, which lowers HJV and HFE expression.In inflammation, the interaction of interleukin 6 (IL-6) with its receptor (IL-6R) activates JAK tyrosine kinases, triggering the formation of STAT3 (Signal transducer and transcription activator 3) complexes that bind to the Hepcidin promoter in the nucleus. Hepcidin stimulation by activin B is dependent on the BMP/SMAD signaling pathway.High erythropoietic activity increases plasma levels of ERFE, which suppresses Hepcidin via as yet unknown signaling pathways.Additional signals modulate Hepcidin expression. These include protein misfolding (ER stress), which activates Hepcidin transcription through CREBH (cyclic AMP-responsive element-binding protein 3-like protein 3, also known as CREB3L3), as well as hormones/growth factors and various metabolic cues.The STAT3- and BMP-response elements (REs) in the Hepcidin promoter are depicted.

Possible Homo sapiens genes, matched automatically to the figure's text: IL16, ERFE, TMPRSS6, IL6, IL6R, HJV, TFRC, HFE, TFR2, BMPR2, ACVR2A, STAT3
